MNXR166982: reaction in the MetaNetX namespace

Reaction: a 1,2-diacyl-sn-glycerol (MNXM1108364) + an N-acyl-15-methylhexadecasphing-4-enine-1-phosphocholine (MNXM97113) = a 1,2-diacyl-sn-glycero-3-phosphocholine (MNXM1364390) + an N-acyl-15-methylhexadecasphing-4-enine (MNXM97012)
Not balanced or not checked.
Compounds:
- a 1,2-diacyl-sn-glycerol (MNXM1108364; chebi:17815), C5H6O5*2, charge 0, SMILES [*]C(=O)OC[C@H](CO)OC([*])=O
- an N-acyl-15-methylhexadecasphing-4-enine-1-phosphocholine (MNXM97113; chebi:70775), C23H46N2O6P*, charge 0, SMILES [*]C(=O)N[C@@H](COP(=O)([O-])OCC[N+](C)(C)C)[C@H](O)/C=C/CCCCCCCCCC(C)C
- a 1,2-diacyl-sn-glycero-3-phosphocholine (MNXM1364390; chebi:57643), C10H18NO8P*2, charge 0, SMILES [*]C(=O)OC[C@H](COP(=O)([O-])OCC[N+](C)(C)C)OC([*])=O
- an N-acyl-15-methylhexadecasphing-4-enine (MNXM97012; chebi:70846), C18H34NO3*, charge 0, SMILES [*]C(=O)N[C@@H](CO)[C@H](O)/C=C/CCCCCCCCCC(C)C

The same reaction in each source database:
- Rhea 34607: an N-acyl-15-methylhexadecasphing-4-enine + a 1,2-diacyl-sn-glycero-3-phosphocholine = an N-acyl-15-methylhexadecasphing-4-enine-1-phosphocholine + a 1,2-diacyl-sn-glycerol
